MOCO_RNA_motif regulon
Geobacter metallireducens GS-15, RegPrecise 3

Biological process: Molybdopterin biosynthesis; Tungsten homeostasis; Molybdenum homeostasis
Effector: Molybdenum
Regulator family: RF01055
Regulog: MOCO_RNA_motif - Desulfuromonadales
Regulator type: RNA regulatory element
Size: 11 genes in 3 operons
Method: comparative genomics reconstruction; positions are relative to the first gene's start codon

Regulated operons:
- aor-COG0437-moeA. Element: TTTAAAACCGTCTCC... at -467 (score 77.1). Genes: aor (Gmet_1802): Tungsten-containing aldehyde ferredoxin oxidoreductase (EC 1.2.7.5); COG0437 (Gmet_1803): Fe-S-cluster-containing hydrogenase components; moeA (Gmet_1804): Molybdopterin biosynthesis protein MoeA.
- tupP-tupB-tupA-tupC-moeA-moaC-moaB. Element: ATACTAGTTTTTTCT... at -242 (score 67.4). Genes: tupP (Gmet_1042): Predicted molybdate/tungstate porin; tupB (Gmet_1041): ABC-type tungstate transport system, periplasmic binding protein; tupA (Gmet_1040): ABC-type tungstate transport system, permease protein; tupC (Gmet_1039): ABC-type tungstate transport system, ATP-binding protein; moeA (Gmet_1038): Molybdopterin biosynthesis protein MoeA; moaC (Gmet_1037): Molybdenum cofactor biosynthesis protein MoaC; moaB (Gmet_1036): Molybdenum cofactor biosynthesis protein MoaB.
- aor. Element: AACAACCAACACTCT... at -149 (score 69.4). Genes: aor (Gmet_1045): Tungsten-containing aldehyde ferredoxin oxidoreductase (EC 1.2.7.5).
